Organism: Lactobacillaceae
Source: RegPrecise 3
Regulator type: RNA regulatory element
Genomes: Leuconostoc mesenteroides subsp. mesenteroides ATCC 8293 (1 genes); Oenococcus oeni PSU-1 (1 genes)

Regulated gene orthologs, most conserved first:
- metK (S-adenosylmethionine synthetase (EC 2.5.1.6)): 2 of 2 genomes (LEUM_1697, OEOE_0838)

Regulog: SAM - Lactobacillaceae
Biological process: Methionine biosynthesis
Effector: S-adenosylmethionine
Regulator family: RF00162
